Category: pancreas
Organism: Homo sapiens
Source: TFcensus, tissue

Members (19):
- ATF3, EGR1, ELF1, ELF3, ETS2, GRHL2, HOXA9, HOXB7, ID1, JUN, KLF5, KLF6, MLXIP, NR1I2, NR5A2, PRDM12, SOX9, ZKSCAN1, ZNF22